A lipid-related gene of Caenorhabditis elegans (LIPID MAPS Proteome Database).

GO function: hydrolase activity (IEA)
GO process: lipid metabolic process (IEA)
Domains: Alpha/Beta hydrolase fold; Fungal lipase-like domain

This is F28H7.3, Protein F28H7.3 (Caenorhabditis elegans).